Organism: Homo sapiens

Receptors in cell-cell communication lists:
1. AMHR2 (Anti-Muellerian hormone type-2 receptor): listed by Baccin 2019 (via LIANA), CellTalkDB, ConnectomeDB2025, EMBRACE (via LIANA), Guide to Pharmacology (via LIANA), HPMR (via LIANA), LRdb, NicheNet v1, NicheNet v2, OmniPath ligrecextra, Pavlicev 2017, Qiao 2014, Ramilowski 2015, connectomeDB2020, iTALK; secreted ligand; literature supported; stimulation; PMID 7997230, 8889695, 34155118, 8119126, 23331499, 16446785, 18988627
2. EGFR (Epidermal growth factor receptor): listed by Baccin 2019 (via LIANA), CellTalkDB, Cellinker (via LIANA), ConnectomeDB2025, EMBRACE (via LIANA), LIANA consensus, LRdb, NicheNet v1, NicheNet v2, OmniPath ligrecextra, Qiao 2014, Ramilowski 2015, connectomeDB2020, iTALK; secreted ligand; literature supported; predicted; PMID 8596488
3. ACVR1 (Activin receptor type-1): listed by Baccin 2019 (via LIANA), CellTalkDB, EMBRACE (via LIANA), Guide to Pharmacology (via LIANA), LRdb, NicheNet v1, NicheNet v2, OmniPath ligrecextra, Ramilowski 2015, connectomeDB2020, iTALK; secreted ligand; literature supported; stimulation; PMID 14656470
4. AMHR2+BMPR1A: listed by CellChatDB (via LIANA), CellChatDB v2, CellPhoneDB (via LIANA), CellPhoneDB v5, Cellinker (via LIANA), ICELLNET (via LIANA), ICELLNET v2, LIANA consensus, OmniPath ligrecextra; [this ligand] signalling; secreted signaling; KEGG: hsa04060; Signaling by Muellerian-inhibiting factor; ligand-receptor; Cytokine: TGF; stimulation; PMID 22710174, 32333774, 26003656, 7997230, 8889695, 14656478, 12368913
5. ACVR1+AMHR2: listed by CellChatDB (via LIANA), CellPhoneDB (via LIANA), Cellinker (via LIANA), ICELLNET (via LIANA), LIANA consensus, OmniPath ligrecextra; stimulation; PMID 32333774, 31683698
6. AMHR2+BMPR1B: listed by CellChatDB v2, CellPhoneDB (via LIANA), CellPhoneDB v5, Cellinker (via LIANA), LIANA consensus, OmniPath ligrecextra; [this ligand] signalling; secreted signaling; Signaling by Muellerian-inhibiting factor; ligand-receptor; stimulation; PMID 22710174
7. BMPR1B (Bone morphogenetic protein receptor type-1B): listed by CellCall (via LIANA), Cellinker (via LIANA), Guide to Pharmacology (via LIANA), NicheNet v2, OmniPath ligrecextra; stimulation; PMID 11420127
8. AMHR2+ACVR1: listed by CellChatDB v2, CellPhoneDB v5, ICELLNET v2; [this ligand] signalling; secreted signaling; KEGG: hsa04060; Signaling by Muellerian-inhibiting factor; ligand-receptor; Cytokine: TGF; PMID 22710174, 32333774
9. BMPR1A (Bone morphogenetic protein receptor type-1A): listed by Guide to Pharmacology (via LIANA), NicheNet v2, OmniPath ligrecextra; stimulation
10. GREM2 (Gremlin-2): listed by Cellinker (via LIANA), LIANA consensus, NicheNet v2

Ligand: AMH
Protein name: Anti-Muellerian hormone